Mrpl12 (MGI:MGI:1926273)
Organism: Mus musculus
Type: Gene Ontology causal activity model

Annotated activities:
- Mrpl12 acts causally upstream of or within translation [sequence similarity: PMID 10600119]
- Mrpl12 has structural constituent of ribosome [sequence similarity: PMID 10600119]
Other statements:
- Mrpl12 (located in mitochondrial ribosome) [sequence similarity: PMID 10600119]
- Mrpl12 (located in mitochondrion) [high throughput direct assay: PMID 18614015]